Relations of Homo sapiens PPP1R16A in Comparative Toxicogenomics Database, through Pathway Commons
This database curates links between chemicals and genes. Its gene-to-gene pairs are inferred by rule, often only because both genes are linked to the same chemical, so the cited papers may not show a direct effect.

PPP1R16A has its expression controlled by NOG [PMID 27188386]; PPARA [PMID 19710929].
PPP1R16A is affected by 2,3,7,8-tetrachlorodibenzodioxine [PMID 20106945, 21632981]; FR900359 [PMID 37730182]; acrolein [PMID 32699268, 32845096]; aflatoxin B1 [PMID 20106945, 22100608]; alpha-pinene [PMID 32699268]; benzo[a]pyrene [PMID 20106945, 26238291, 32234424]; caffeine [PMID 35688186]; carcinogenic agent [PMID 22269147]; cisplatin [PMID 27392435]; copper(II) sulfate [PMID 19549813]; cyclosporin A [PMID 20106945, 25562108]; dorsomorphin [PMID 27188386]; doxorubicin [PMID 29803840]; menadione [PMID 20044591]; mercury dibromide [PMID 26272509, 27188386]; methyl methanesulfonate [PMID 23649840]; ozone [PMID 32699268, 32845096]; p-chloromercuribenzoic acid [PMID 26272509, 27188386]; paracetamol [PMID 21420995, 29067470, 33387578]; phenylmercury acetate [PMID 26272509, 27188386]; pirinixic acid [PMID 19710929]; quercetin [PMID 21632981]; quinolin-8-ol [PMID 21632981]; rotenone [PMID 29955902]; sodium arsenite [PMID 34032870].
PPP1R16A is affected by valproic acid [PMID 29154799]; volatile organic compound [PMID 32699268].